kaiC2
Synechocystis sp., iPTMnet

Note: the organism is that of the substrates

Substrates (phosphorylation sites) (1):
- kaiC2: S423 (UniProt); S424 (UniProt); PMID 23449916
